A biosynthetic gene cluster
Organism: Streptomyces nanchangensis (NCBI taxon 204925)
Biosynthetic class: PKS
Locus: AF521085.1
Annotation: completeness unknown, quality questionable.

Genes, in cluster order
- nanT1 (AAP42848.1; 456 aa, - strand): NanT1. predicted role: transport
- nanT2 (AAP42849.1; 271 aa, + strand): NanT2
- nanT3 (AAP42850.1; 233 aa, + strand): NanT3. predicted role: regulatory
- nanT4 (AAP42851.1; 399 aa, - strand): NanT4
- nanT5 (AAP42852.1; 396 aa, - strand): NanT5. predicted role: regulatory
- nanR1 (AAP42853.1; 241 aa, - strand): NanR1. predicted role: regulatory
- nanR2 (AAP42854.1; 253 aa, - strand): NanR2. predicted role: regulatory
- nanA1 (AAP42855.1; 2902 aa, + strand): NanA1. predicted role: biosynthetic; domain order PKS_KS(Hybrid-KS) - PKS_AT - ACP - PKS_KS(Modular-KS) - PKS_AT - PKS_DH - PKS_KR - ACP - PKS_Docking_Cterm
- nanA2 (AAP42856.1; 2223 aa, + strand): NanA2. predicted role: biosynthetic; domain order PKS_Docking_Nterm - PKS_KS(Modular-KS) - PKS_AT - PKS_DH - PKS_ER - PKS_KR - PKS_PP - PKS_Docking_Cterm
- nanA3 (AAP42857.1; 4032 aa, + strand): NanA3. predicted role: biosynthetic; domain order PKS_Docking_Nterm - PKS_KS(Modular-KS) - PKS_AT - PKS_DH - PKS_KR - PKS_PP - PKS_KS(Modular-KS) - PKS_AT - PKS_DH - PKS_ER - PKS_KR - PKS_PP - PKS_Docking_Cterm
- nanA4 (AAP42858.1; 3956 aa, + strand): NanA4. predicted role: biosynthetic; domain order PKS_Docking_Nterm - PKS_KS(Modular-KS) - PKS_AT - PKS_DH - PKS_KR - ACP - PKS_KS(Modular-KS) - PKS_AT - PKS_DH - PKS_ER - PKS_KR - PKS_PP - PKS_Docking_Cterm
- nanA5 (AAP42859.1; 3979 aa, + strand): NanA5. predicted role: biosynthetic; domain order PKS_Docking_Nterm - PKS_KS(Modular-KS) - PKS_AT - PKS_DH - PKS_KR - ACP - PKS_KS(Modular-KS) - PKS_AT - PKS_DH - PKS_ER - PKS_KR - ACP - PKS_Docking_Cterm
- nanA6 (AAP42860.1; 1665 aa, + strand): NanA6. predicted role: biosynthetic; domain order PKS_Docking_Nterm - PKS_KS(Modular-KS) - PKS_AT - PKS_KR - PKS_PP - PKS_Docking_Cterm
- nanG5 (AAP42861.1; 460 aa, - strand): NanG5. predicted role: biosynthetic, additional; domains MGT
- nanM (AAP42862.1; 305 aa, + strand): NanM
- nanG4 (AAP42863.1; 346 aa, + strand): NanG4. predicted role: biosynthetic, additional; domains RmlD_sub_bind
- nanG3 (AAP42864.1; 434 aa, + strand): NanG3. predicted role: biosynthetic, additional; domains DegT_DnrJ_EryC1
- nanG2 (AAP42865.1; 331 aa, - strand): NanG2. predicted role: biosynthetic, additional; domain order NAD_binding_4
- nanG1 (AAP42866.1; 302 aa, - strand): NanG1. predicted role: biosynthetic, additional; domains NTP_transf_3
- nanA7 (AAP42867.1; 1646 aa, - strand): NanA7. predicted role: biosynthetic; domain order PKS_Docking_Nterm - PKS_KS(Modular-KS) - PKS_AT - PKS_KR - PKS_PP - PKS_Docking_Cterm
- nanE (AAP42868.1; 290 aa, - strand): NanE. predicted role: biosynthetic, additional; domains PF00561, Abhydrolase_6
- nanA10 (AAP42869.1; 104 aa, - strand): NanA10. predicted role: biosynthetic, additional; domain order PKS_PP
- nanO (AAP42870.1; 478 aa, - strand): NanO. predicted role: biosynthetic, additional
- nanI (AAP42871.1; 313 aa, - strand): NanI
- nanA9 (AAP42872.1; 802 aa, - strand): NanA9. predicted role: biosynthetic; domain order PKS_KS(Modular-KS)
- nanA11 (AAP42873.1; 2187 aa, - strand): NanA11. predicted role: biosynthetic; domain order PKS_Docking_Nterm - PKS_KS(Modular-KS) - PKS_AT - PKS_DH - PKS_ER - PKS_KR - ACP - PKS_Docking_Cterm
- nanA8 (AAP42874.1; 3455 aa, - strand): NanA8. predicted role: biosynthetic; domain order PKS_Docking_Nterm - PKS_KS(Modular-KS) - PKS_AT - PKS_KR - ACP - PKS_KS(Modular-KS) - PKS_AT - PKS_DH - PKS_KR - PKS_PP - PKS_Docking_Cterm
- nanP (AAP42875.1; 423 aa, - strand): NanP. predicted role: biosynthetic, additional; domains p450
- nanR3 (AAP42876.1; 335 aa, + strand): NanR3. predicted role: regulatory
- nanR4 (AAP42877.1; 313 aa, + strand): NanR4. predicted role: regulatory
- nanG6 (AAP42878.1; 524 aa, - strand): NanG6. predicted role: biosynthetic, additional; domains Glycos_transf_1
- nanG7 (AAP42879.1; 611 aa, + strand): NanG7. predicted role: biosynthetic, additional; domains Glycos_transf_2
- nanG8 (AAP42880.1; 353 aa, - strand): NanG8

References: PMID 12770825

This cluster makes nanchangmycin (MIBiG BGC0000105).

Compounds
- nanchangmycin: C47H78O14, 866.5392 Da; SMILES C[C@H]1C[C@H]([C@@](O[C@@H]1[C@H]2C[C@@H]([C@@]3(O2)[C@@H]([C@H](C[C@@H](O3)[C@@]4(CC[C@@]5(O4)C[C@@H]([C@H]([C@H](O5)[C@@H](C)/C=C(\C)/C(=O)[C@H](C)C[C@H](C)C(=O)O)C)O)C)O[C@@H]6CC[C@@H]([C@@H](O6)C)OC)C)C)(CO)O)C; bioactivity: anthelmintic, antibacterial, antiviral, insecticidal; database ids pubchem:11953995